# (Gal)3 (Glc)1 (GlcNAc)2 (Neu5Ac)1
KEGG glycan G04915

## Properties
- Mass: 1364.2
- Composition: (Gal)3 (Glc)1 (GlcNAc)2 (Neu5Ac)1

## Cross-references
- CCSD
- GlyTouCan: G44183QC
- JCGGDB: JCGG-STR011291
